EC 1.5.1.3: dihydrofolate reductase (BRENDA) (part 19 of 34)
Reaction: 5,6,7,8-tetrahydrofolate + NADP+ = 7,8-dihydrofolate + NADPH + H+

IC50 (continued):
- 0.184 mM for 5-((methyl(naphthalen-1-yl)amino)methyl)pyrimidine-2,4-diamine (37°C, pH not specified in the publication); Rattus norvegicus [Bag 2010]
- 0.187 mM for 5-[(R/S)-2-(2'-methoxyphenyl)hexyl]furo[2,3-d]pyrimidine-2,4-diamine (pH 7.4, 37°C); Mus musculus [Gangjee 2009a]
- 0.196 mM for 2,4-diamino-5-methyl-6-(2',6'-dimethylphenylsulfanyl)-furo[2,3-d]pyrimidine (37°C, pH not specified in the publication); Rattus norvegicus, Mycobacterium avium [Gangjee 2010]
- 0.23 mM for permetrexed; Escherichia coli [Gangjee 2008c]
- 0.235 mM for 6-((10H-phenothiazin-10-yl)methyl)-1,3,5-triazine-2,4-diamine (37°C, pH not specified in the publication); Pneumocystis carinii [Bag 2010]
- 0.24 mM for vitexin (pH 6, 25°C); Brugia malayi, Wuchereria bancrofti [Tobias 2018]
- 0.248 mM for trimetrexate (pH 7.0); Homo sapiens [Schormann 2008]
- 0.263 mM for 1-(3-ethoxyphenyl)-6,6-dimethyl-1,6-dihydro-1,3,5-triazine-2,4-diamine (pH 7.3, 22°C); Escherichia coli [Srinivasan 2015a]
- 0.34 mM for trimethoprim; Homo sapiens [Gangjee 2008c]
- 0.363 mM for 5-((4-methoxyphenylamino)methyl)pyrimidine-2,4-diamine (37°C, pH not specified in the publication); Pneumocystis carinii [Bag 2010]
- 0.397 mM for 6-((2-chloro-10H-phenothiazin-10-yl)methyl)-1,3,5-triazine-2,4-diamine (37°C, pH not specified in the publication); Toxoplasma gondii [Bag 2010]
- 0.454 mM for pyrimethamine (pH 6, 25°C); Wuchereria bancrofti [Tobias 2018]
- 0.478 mM for 1-[3-(aminomethyl)phenyl]-6,6-dimethyl-1,6-dihydro-1,3,5-triazine-2,4-diamine (pH 7.3, 22°C); Escherichia coli [Srinivasan 2015a]
- 0.48 mM for 3-heptyl-4-hydroxy-1H-naphthalen-2-one (IC50: 0.48 mM, 0.03 mM 7,8-dihydrofolate); Escherichia coli [Zolli-Juran 2003]
- 0.52 mM for 5-((benzo[d]oxazol-2-ylthio)methyl)pyrimidine-2,4-diamine (37°C, pH not specified in the publication); Rattus norvegicus [Bag 2010]
- 0.603 mM for 6-((2-chloro-10H-phenothiazin-10-yl)methyl)-1,3,5-triazine-2,4-diamine (37°C, pH not specified in the publication); Pneumocystis carinii [Bag 2010]
- 0.722 mM for 1-[4-(aminomethyl)phenyl]-6,6-dimethyl-1,6-dihydro-1,3,5-triazine-2,4-diamine (pH 7.3, 22°C); Escherichia coli [Srinivasan 2015a]
- 0.771 mM for cycloguanil (pH 6.0, 25°C recombinant His-tagged enzyme); Brugia malayi [Perez-Abraham 2016]
- 1.265 mM for 6-((10,11-dihydro-5H-dibenzo[b,f]azepin-5-yl)methyl)-1,3,5-triazine-2,4-diamine (37°C, pH not specified in the publication); Pneumocystis carinii [Bag 2010]
- 1.548 mM for 4-[4,6-diamino-2-(4-chlorophenyl)-1,3,5-triazin-1(2H)-yl]benzene-1-sulfonamide (pH 7.3, 22°C); Escherichia coli [Srinivasan 2015a]
- 20 mM for 2,4-diaminopyrimidine (above, pH 6.0, 25°C recombinant His-tagged enzyme); Brugia malayi [Perez-Abraham 2016]
- 77 mM for trimethoprim; Bacillus anthracis [Bourne 2009]
- for (-)-epicatechin (value above 2.5 mM, pH 6, 25°C); Brugia malayi, Wuchereria bancrofti [Tobias 2018]
- for (-)-epicatechin gallate (value above 1 mM, pH 6, 25°C); Brugia malayi, Wuchereria bancrofti [Tobias 2018]

KM:
- Km of enzymes with decreased binding of folate and antagonists and of drug-sensitive enzymes; Gallus gallus, Bos taurus, Sus scrofa, Homo sapiens, Lacticaseibacillus casei, Crithidia fasciculata, Mus musculus, Escherichia coli, Enterococcus faecium, Bacteria, protozoa, vertebrata [Freisheim 1984]
- Michaelis-Menten kinetics; Leishmania braziliensis, Escherichia coli, Trypanosoma brucei [Osorio 2013, Srinivasan 2015a, Srinivasan 2015b, Gibson 2016]
- Michaelis-Menten steady-state kinetics; Homo sapiens, Pneumocystis carinii, Pneumocystis jirovecii, Brugia malayi [Cody 2013, Perez-Abraham 2016]
- analysis of steady-state kinetics at pH 9.5; Escherichia coli [Swanwick 2006]
- buffer and salt conditions significantly alter the Km-values for the substrates; Pneumocystis carinii [Delves 1993]
- enzyme activity decreases with increasing pressure. The Km values for dihydrofolate and NADPH are slightly higher at 200 MPa than at atmospheric pressure. The hydride transfer step is insensitive to pressure, while the dissociation constants of substrates and cofactors increase with pressure; Escherichia coli [Ohmae 2008]
- kinetic behavior of the wild-type enzyme ecDHFR and enzyme mutants D27S, Y100F, and D27S/Y100F across an extended pH range, including pH 9.0. Competitive hydrogen to deuterium and hydrogen to tritium kinetic isotope effects (KIEs) on the second-order rate constant (kcat/Km) are measured for wild-type and mutant ecDHFR variants to assess the intrinsic KIE on the catalyzed hydride transfer. Presteady-state, Michaelis-Menten, and single-turnover kinetics; Escherichia coli [Liu 2014]
- kinetics by non-tight binding Michaelis-Menten model; Trypanosoma brucei brucei [Tassone 2021]
- molecular dynamics and spectroscopic analysis of the enzyme in transition state based on residues Tyr100 and Tyr111, overview; Escherichia coli [Groff 2009]
- overview; Gallus gallus, Bos taurus, Sus scrofa, Homo sapiens, Lacticaseibacillus casei, Crithidia fasciculata, Mus musculus, Escherichia coli, Enterococcus faecium, Bacteria, protozoa, vertebrata, Cricetulus sp., Tetradesmus obliquus, Pisum sativum, Glycine max, Daucus carota, Oryza sativa [Freisheim 1984, Huennekens 1976, Delcamp 1983, Cella 1993]
- overview Km-values of wild-type and mutant enzymes decreasing with increasing concentration of KCl; Haloferax volcanii [Blecher 1993]
- selenomethionine-containing mutants; Escherichia coli [Shaw 1999]
- single turnover, stopped-flow, and steady-state kinetics; Toxoplasma gondii [Sharma 2013]
- steady-state kinetics of wild-type and mutant enzymes; Homo sapiens [Cody 2009b]
- transient kinetics investigation of enzyme; Escherichia coli [Antikainen 2005]
- 0.00004 mM for 7,8-dihydrofolate (mutant Q134K, pH 8.5, 25°C); Drosophila melanogaster [Affleck 2006]
- 0.000075 mM for 7,8-dihydrofolate (wild-type, pH 7.6, 23°C); Homo sapiens [Fossati 2008, Volpato 2007]
- 0.00015 mM for 7,8-dihydrofolate (with NADPH); Gallus gallus [Kaufman 1966]
- 0.00018 mM for 7,8-dihydrofolate (pH 7.4, 37°C, mutant N64S); Homo sapiens [Cody 2009b]
- 0.00022 mM for 7,8-dihydrofolate (pH 6, temperature not specified in the publication, isolate PKNY146CSP); Plasmodium knowlesi [Ittarat 2018]
- 0.0003 mM for 7,8-dihydrofolate (pH 7.4, 37°C); Mus musculus [Gangjee 2009a]
- 0.0003 mM for 7,8-dihydrofolate (recombinant enzyme); Thermotoga maritima [Wilquet 1998]
- 0.00039 mM for 7,8-dihydrofolate (recombinant enzyme); Homo sapiens [Cinquina 2000]
- 0.0004 mM for 7,8-dihydrofolate; Salmonella enterica subsp. enterica serovar Typhimurium [Joyner 1984]
- 0.0004 mM for 7,8-dihydrofolate (chimera with Haemophilus influenzae enzyme, pH 7, 25°C); Escherichia coli [Rodrigues 2019]
- 0.0004 mM for 7,8-dihydrofolate (recombinant mutant Q35K/N64F, pH 7.4, 37°C); Homo sapiens [Cody 2013]
- 0.0004 mM for 7,8-dihydrofolate (recombinant mutant Q35S/N64S, pH 7.4, 37°C); Homo sapiens [Cody 2013]
- 0.00043 mM for NADPH (25°C, pH 7.6); Bos taurus [Navarro-Peran 2005]
- 0.00044 mM for 7,8-dihydrofolate; Escherichia coli [Poe 1972]
- 0.00047 mM for 7,8-dihydrofolate; Escherichia coli [Kraut 1987]
- 0.00048 mM for 7,8-dihydrofolate (recombinant enzyme); Cricetulus griseus [Fan 1997]
- 0.00049 mM for 7,8-dihydrofolate (pH 7.4, 37°C, mutant Q35K/N64F); Homo sapiens [Cody 2009b]
- 0.0005 mM for 7,8-dihydrofolate (recombinant mutant Q35K, pH 7.4, 37°C); Homo sapiens [Cody 2013]
- 0.0006 mM for 7,8-dihydrofolate (recombinant bifunctional enzyme); Trypanosoma brucei [Gamarro 1995]
- 0.00061 mM for 7,8-dihydrofolate (mutant M42I, pH 7.0, 25°C); Escherichia coli [Ohmae 2005]
- 0.00063 mM for dihydrofolate (mutant H26Y/Q60K/A77V/V78A/Q81H/Q91S/L100V/E133A/A149T, pH 7.0, 25°C, value below); Streptococcus pneumoniae [Lee 2010]
- 0.00065 mM for NADPH (pH 7.0, 30°C, mutant D31Q); Mycobacterium avium [Boeck 2007]
- 0.00068 mM for 7,8-dihydrofolate (pH 7.0, 30°C, mutant L32F); Mycobacterium avium [Boeck 2007]
- 0.00068 mM for NADPH (pH 7.0, 30°C, mutant D31A); Mycobacterium avium [Boeck 2007]
- 0.00069 mM for 7,8-dihydrofolate (mutant F31R/Q35E, pH 7.6, 23°C); Homo sapiens [Volpato 2007]
- 0.0007 mM for 7,8-dihydrofolate (chimera with Listeria grayi enzyme, pH 7, 25°C); Escherichia coli [Rodrigues 2019]
- 0.0007 mM for 7,8-dihydrofolate (mutant enzyme R44H, at 15°C, pH not specified in the publication); Escherichia coli [Yokota 2010]
- 0.0007 mM for 7,8-dihydrofolate (pH 7, 20°C, wild-type enzyme); Escherichia coli [Guo 2013]
- 0.0007 mM for 7,8-dihydrofolate (pH 7.0, 30°C, wild-type); Mycobacterium avium [Boeck 2007]
- 0.0007 mM for 7,8-dihydrofolate (recombinant mutant Q35K/N64S, pH 7.4, 37°C); Homo sapiens [Cody 2013]
- 0.0007 mM for 7,8-dihydrofolate (recombinant mutant Q35S, pH 7.4, 37°C); Homo sapiens [Cody 2013]
- 0.0007 mM for 7,8-dihydrofolate (recombinant mutant Q35S/N64F, pH 7.4, 37°C); Homo sapiens [Cody 2013]
- 0.0007 mM for 7,8-dihydrofolate (recombinant wild-type enzyme, pH 7.4, 37°C); Homo sapiens [Cody 2013]
- 0.00074 mM for 7,8-dihydrofolate; Sus scrofa [Smith 1979b]
- 0.00075 mM for NADPH (mutant H26Y/Q60K/A77V/V78A/Q81H/Q91S/L100V/E133A/A149T, pH 7.0, 25°C); Streptococcus pneumoniae [Lee 2010]
- 0.00076 mM for 7,8-dihydrofolate (pH 7.4, 37°C, mutant Q35K); Homo sapiens [Cody 2009b]
- 0.00077 mM for NADPH (pH 7.0, 30°C, mutant D31N); Mycobacterium avium [Boeck 2007]
- 0.00078 mM for 7,8-dihydrofolate (pH 7.0, 30°C, mutant V76A); Mycobacterium avium [Boeck 2007]
- 0.0008 mM for 7,8-dihydrofolate (deletion mutant DELTAAla145, at pH 7.0 and 25°C); Escherichia coli [Horiuchi 2010]
- 0.0008 mM for 7,8-dihydrofolate (mutant enzyme R44V, at 15°C, pH not specified in the publication); Escherichia coli [Yokota 2010]
- 0.0008 mM for 7,8-dihydrofolate (recombinant mutant N64F, pH 7.4, 37°C); Homo sapiens [Cody 2013]
- 0.0008 mM for 7,8-dihydrofolate (wild-type, pH 7, 25°C); Escherichia coli [Rodrigues 2019]
- 0.00081 mM for 7,8-dihydrofolate (pH 7.4, 37°C, mutant N64F); Homo sapiens [Cody 2009b]
- 0.00082 mM for 7,8-dihydrofolate (mutant M42T, pH 7.0, 25°C); Escherichia coli [Ohmae 2005]
- 0.00083 mM for 7,8-dihydrofolate (mutant M42P, pH 7.0, 25°C); Escherichia coli [Ohmae 2005]
- 0.00084 mM for NADPH (pH 7.0, 30°C, mutant L32D); Mycobacterium avium [Boeck 2007]
- 0.0009 mM for 7,8-dihydrofolate (recombinant mutant N64S, pH 7.4, 37°C); Homo sapiens [Cody 2013]
- 0.0009 mM for dihydropteroate; Crithidia fasciculata [Oe 1983]
- 0.0009 mM for NADPH (recombinant bifunctional enzyme); Trypanosoma brucei [Gamarro 1995]
- 0.0009 mM for NADPH (wild-type enzyme); Leishmania major [Arrebola 1994]
- 0.00091 mM for 7,8-dihydrofolate (mutant M42V, pH 7.0, 25°C); Escherichia coli [Ohmae 2005]
- 0.00096 mM for 7,8-dihydrofolate (pH 7.0, 30°C, mutant L32A); Mycobacterium avium [Boeck 2007]
- 0.00097 mM for 7,8-dihydrofolate (wild-type enzyme from plasmid); Escherichia coli [Shaw 1999]
- 0.001 mM for 7,8-dihydrofolate (mutant enzyme R44Y, at 15°C, pH not specified in the publication); Escherichia coli [Yokota 2010]
- 0.001 mM for dihydrofolate (pH 7.0, 25°C, under atmospheric pressure); Escherichia coli [Murakami 2010]
- 0.001 mM for NADPH (Km less than 0.001 mM, at 25°C and 100 mM HEPES, pH 7.5); Mycobacterium tuberculosis [Czekster 2011]
- 0.001 mM for NADPH (for native and recombinant enzymes, monophasic); Homo sapiens, Human gammaherpesvirus 8 [Cinquina 2000]
- 0.0011 mM for 7,8-dihydrofolate; Crithidia fasciculata [Iwai 1981]
- 0.0011 mM for 7,8-dihydrofolate (mutant enzyme R44C, at 15°C, pH not specified in the publication); Escherichia coli [Yokota 2010]
- 0.0011 mM for 7,8-dihydrofolate (pH 7.4, 37°C, mutant Q35S); Homo sapiens [Cody 2009b]
- 0.00112 mM for 7,8-dihydrofolate (mutant M42L, pH 7.0, 25°C); Escherichia coli [Ohmae 2005]
- 0.00118 mM for 7,8-dihydrofolate (mutant M42G, pH 7.0, 25°C); Escherichia coli [Ohmae 2005]
- 0.00119 mM for 7,8-dihydrofolate (wild-type, pH 8.5, 25°C); Drosophila melanogaster [Affleck 2006]
- 0.0012 mM for 7,8-dihydrofolate (mutant C85A/C152S, 15°C, pH 7.0); Escherichia coli [Iwakura 2006]
- 0.0012 mM for 7,8-dihydrofolate (mutant M1P/C85A/C152S, 15°C, pH 7.0); Escherichia coli [Iwakura 2006]
- 0.0012 mM for 7,8-dihydrofolate (wild-type, 15°C, pH 7.0); Escherichia coli [Iwakura 2006, Takahashi 2007]
- 0.0012 mM for NADPH (mutant R53M enzyme); Leishmania major [Arrebola 1994]
- 0.00123 mM for 7,8-dihydrofolate (mutant L92M from plasmid); Escherichia coli [Shaw 1999]
- 0.0013 mM for 7,8-dihydrofolate (mutant M1A/C85A/C152S, 15°C, pH 7.0); Escherichia coli [Iwakura 2006]
- 0.0013 mM for 7,8-dihydrofolate (mutant M42A, pH 7.0, 25°C); Escherichia coli [Ohmae 2005]
- 0.0013 mM for 7,8-dihydrofolate (wild type enzyme, at pH 7.0 and 25°C); Escherichia coli [Horiuchi 2010]
- 0.0013 mM for 7,8-dihydrofolate (wild-type enzyme); Leishmania major [Arrebola 1994]
- 0.0013 mM for 7,8-dihydrofolate (wild-type, pH 7.0, 25°C); Escherichia coli [Ohmae 2005]
- 0.0013 mM for 7,8-dihydrofolate (wild-type, pH 7.5, 37°C); Halalkalibacterium halodurans [Redecke 2007]
- 0.0013 mM for NADPH (pH 7.0, 30°C, mutant L32F); Mycobacterium avium [Boeck 2007]
- 0.00133 mM for NADPH (recombinant enzyme); Cricetulus griseus [Fan 1997]
- 0.0014 mM for 7,8-dihydrofolate (mutant enzyme R44L, at 15°C, pH not specified in the publication); Escherichia coli [Yokota 2010]
- 0.0014 mM for NADPH (pH 7.0, 30°C, mutant D31L); Mycobacterium avium [Boeck 2007]
- 0.0014 mM for NADPH (pH 7.0, 30°C, mutant L32A); Mycobacterium avium [Boeck 2007]
- 0.0015 mM for 7,8-dihydrofolate; Leishmania tropica [Meek 1985]
- 0.0015 mM for 7,8-dihydrofolate (chimera with Saccharomyces cerevisiae enzyme, pH 7, 25°C); Escherichia coli [Rodrigues 2019]
- 0.0015 mM for 7,8-dihydrofolate (mutant F31P, pH 7.6, 23°C); Homo sapiens [Volpato 2007]
- 0.0015 mM for 7,8-dihydrofolate (mutant enzyme R44G, at 15°C, pH not specified in the publication); Escherichia coli [Yokota 2010]
- 0.0015 mM for NADPH (pH 7.0, 30°C, mutant V76A); Mycobacterium avium [Boeck 2007]
- 0.0015 mM for NADPH (pH 7.0, 30°C, wild-type); Mycobacterium avium [Boeck 2007]
- 0.0016 mM for 7,8-dihydrofolate (25°C, recombinant GST-tagged enzyme); Babesia gibsoni [Aboge 2008]
- 0.0016 mM for 7,8-dihydrofolate (mutant R53M enzyme); Leishmania major [Arrebola 1994]
- 0.0016 mM for 7,8-dihydrofolate (mutant enzyme R44A, at 15°C, pH not specified in the publication); Escherichia coli [Yokota 2010]
- 0.0016 mM for 7,8-dihydrofolate (pH 7.4, 37°C, mutant Q35S/N64S); Homo sapiens [Cody 2009b]
- 0.0016 mM for 7,8-dihydrofolate (wild type enzyme, at 15°C, pH not specified in the publication); Escherichia coli [Yokota 2010]
- 0.0016 mM for 7,8-dihydrofolate (with NADH as cosubstrate, at 25°C and 100 mM HEPES, pH 7.5); Mycobacterium tuberculosis [Czekster 2011]
- 0.00167 mM for 7,8-dihydrofolate (double mutant L16M/L20M from plasmid); Escherichia coli [Shaw 1999]
- 0.0017 mM for 7,8-dihydrofolate (mutant F31G/Q35N, pH 7.6, 23°C); Homo sapiens [Volpato 2007]
- 0.0017 mM for 7,8-dihydrofolate (mutant F31R/F34T/Q35S, pH 7.6, 23°C); Homo sapiens [Volpato 2007]
- 0.00171 mM for 7,8-dihydrofolate (mutant L42M from plasmid); Escherichia coli [Shaw 1999]
- 0.00178 mM for 7,8-dihydrofolate (mutant M42Y, pH 7.0, 25°C); Escherichia coli [Ohmae 2005]
- 0.0018 mM for 7,8-dihydrofolate (25°C, pH 7.4); Stenotrophomonas maltophilia [Navarro-Martinez 2007]
- 0.0018 mM for dihydrofolate (pH 7.0, 25°C, under atmospheric pressure); Moritella yayanosii [Murakami 2010]
- 0.0019 mM for 7,8-dihydrofolate (mutant enzyme R44E, at 15°C, pH not specified in the publication); Escherichia coli [Yokota 2010]
- 0.0019 mM for 7,8-dihydrofolate (pH 7.0, 30°C, mutant D31E); Mycobacterium avium [Boeck 2007]
- 0.0019 mM for dihydrofolate (pH 7.0, 25°C, under atmospheric pressure); Shewanella violacea [Murakami 2010]
- 0.0019 mM for dihydrofolate (pH 7.5, 25°C); Homo sapiens [Chazarra 2010]
- 0.0019 mM for NADPH (pH 6.0); Escherichia coli [Giladi 2003]
- 0.0019 mM for NADPH (pH 7.0, 25°C, under atmospheric pressure); Escherichia coli [Murakami 2010]
- 0.00193 mM for 7,8-dihydrofolate (mutant M42H, pH 7.0, 25°C); Escherichia coli [Ohmae 2005]
- 0.00194 mM for 7,8-dihydrofolate (mutant M42C, pH 7.0, 25°C); Escherichia coli [Ohmae 2005]
- 0.002 mM for 7,8-dihydrofolate; Neisseria gonorrhoeae [Baccanari 1984]
- 0.002 mM for 7,8-dihydrofolate (His-tagged human-derived enzyme, pH 7.65); Pneumocystis jirovecii [Cody 2005b]
- 0.002 mM for 7,8-dihydrofolate (mutant F31R/F34T/Q35R, pH 7.6, 23°C); Homo sapiens [Volpato 2007]
- 0.002 mM for 7,8-dihydrofolate (recombinant wild-type enzyme, pH 7.4, 37°C); Pneumocystis jirovecii [Cody 2013]
- 0.002 mM for NADPH (pH 7.0, 30°C, mutant D31E); Mycobacterium avium [Boeck 2007]
- 0.0021 mM for 7,8-dihydrofolate (mutant F31P/Q35H, pH 7.6, 23°C); Homo sapiens [Volpato 2007]
- 0.0021 mM for 7,8-dihydrofolate (mutant enzyme R44I, at 15°C, pH not specified in the publication); Escherichia coli [Yokota 2010]
- 0.0021 mM for 7,8-dihydrofolate (pH 6.0, 25°C); Haloarcula japonica [Miyashita 2017]
- 0.0021 mM for 7,8-dihydrofolate (pH 7.0, 30°C, mutant D31N); Mycobacterium avium [Boeck 2007]
- 0.0021 mM for NADPH (with dihydropteroate); Crithidia fasciculata [Oe 1983]
- 0.0022 mM for 7,8-dihydrofolate (mutant F31R/F34A/Q35N, pH 7.6, 23°C); Homo sapiens [Volpato 2007]
- 0.0022 mM for NADPH (altered enzyme); Mus musculus [Haber 1981]
- 0.00222 mM for 7,8-dihydrofolate (mutant L16M from plasmid); Escherichia coli [Shaw 1999]
- 0.00227 mM for 7,8-dihydrofolate (mutant M42Q, pH 7.0, 25°C); Escherichia coli [Ohmae 2005]
- 0.00227 mM for 7,8-dihydrofolate (mutant M42S, pH 7.0, 25°C); Escherichia coli [Ohmae 2005]
- 0.00228 mM for NADPH (double mutant L16M/L20M from plasmid); Escherichia coli [Shaw 1999]
- 0.0023 mM for 7,8-dihydrofolate; Tequatrovirus T4 [Erickson 1973]
- 0.0023 mM for 7,8-dihydrofolate (mutant enzyme R44M, at 15°C, pH not specified in the publication); Escherichia coli [Yokota 2010]
- 0.0023 mM for 7,8-dihydrofolate (pH 7.0, 30°C, mutant D31Q); Mycobacterium avium [Boeck 2007]
- 0.0023 mM for 7,8-dihydrofolate (recombinant enzyme, pH 7.0, 0.1 M imidazole); Pneumocystis carinii [Delves 1993]
- 0.0023 mM for NADPH (pH 6, temperature not specified in the publication, isolate PKNY146CSP); Plasmodium knowlesi [Ittarat 2018]
- 0.00232 mM for NADPH (mutant L16M from plasmid); Escherichia coli [Shaw 1999]
- 0.00238 mM for NADPH; Staphylococcus aureus [Sekiguchi 2005]
- 0.0024 mM for 7,8-dihydrofolate (mutant enzyme R44Q, at 15°C, pH not specified in the publication); Escherichia coli [Yokota 2010]
- 0.0024 mM for 7,8-dihydrofolate (native enzyme); Human gammaherpesvirus 8 [Cinquina 2000]
- 0.0024 mM for 7,8-dihydrofolate (recombinant mutant S37K/S69N, pH 7.4, 37°C); Pneumocystis jirovecii [Cody 2013]
- 0.00242 mM for NADPH (pH 7.4, 37°C); Mus musculus [Gangjee 2009a]
- 0.0025 mM for 7,8-dihydrofolate (mutant M1S/C85A/C152S, 15°C, pH 7.0); Escherichia coli [Iwakura 2006]
- 0.0025 mM for 7,8-dihydrofolate (mutant enzyme R44K, at 15°C, pH not specified in the publication); Escherichia coli [Yokota 2010]
- 0.0025 mM for 7,8-dihydrofolate (mutant enzyme R44N, at 15°C, pH not specified in the publication); Escherichia coli [Yokota 2010]
- 0.0025 mM for 7,8-dihydrofolate (mutant enzyme R44T, at 15°C, pH not specified in the publication); Escherichia coli [Yokota 2010]
- 0.0025-0.0032 mM for NADPH; Escherichia coli [Kraut 1987]
- 0.00252 mM for NADPH (wild-type enzyme from plasmid); Escherichia coli [Shaw 1999]
- 0.00268 mM for 7,8-dihydrofolate; Staphylococcus aureus [Sekiguchi 2005]
- 0.0027 mM for 7,8-dihydrofolate (mutant F31P/Q35E, pH 7.6, 23°C); Homo sapiens [Volpato 2007]
- 0.0027 mM for 7,8-dihydrofolate (mutant enzyme R44F, at 15°C, pH not specified in the publication); Escherichia coli [Yokota 2010]
- 0.0027 mM for 7,8-dihydrofolate (pH 7, 20°C, monomeric variant (Xet-3) of dihydrofolate reductase from Escherichia coli prepared by introducing residues located at the Thermotoga maritima dihydrofolate reductase dimer interface); Escherichia coli [Guo 2013]
- 0.0027 mM for 7,8-dihydrofolate (pH 7.4, 37°C); Homo sapiens [Gangjee 2009a]
- 0.0027 mM for 7,8-dihydrofolate (pH 7.4, 37°C, wild-type enzyme); Homo sapiens [Cody 2009b]
- 0.0027 mM for 7,8-dihydrofolate (recombinant from E. coli); Pneumocystis carinii [Ma 2000]
- 0.0027 mM for NADPH; Crithidia fasciculata, Leishmania tropica [Iwai 1981, Meek 1985]
- 0.0027 mM for NADPH (mutant L92M from plasmid); Escherichia coli [Shaw 1999]

References:
[Kraut 1987] Kraut, J.; Matthews, D.A. Dihydrofolate reductase (1987), Biol. Macromol. and Assem. (Junak, F. , McPherson, eds. ), 3, 1-71.
[Freisheim 1984] Freisheim, J.H.; Matthews, D.A. The comparative biochemistry of dihydrofolate reductase (1984), Folate Antagonists Ther. Agents (Sirotnak, F. M. , ed. ), 1, 69-131.
[Huennekens 1976] Huennekens, F.M.; Vitols, K.S.; Whiteley, J.M.; Neef, V.G. Dihydrofolate reductase (1976), Methods Cancer Res., 13, 199-225.
[Poe 1972] Poe, M.; Greenfield, N.J.; Hirshfield, J.M.; Williams, M.N.; Hoogsteen, K. Dihydrofolate reductase. Purification and characterization of the enzyme from an amethopterin-resistant mutant of Escherichia coli (1972), Biochemistry, 11, 1023-1030.
[Oe 1983] Oe, H.; Kohashi, M.; Iwai, K. The occurence and properties of pteridine reductase: dihydrofolate reductase in Crithidia fasciculata (1983), Agric. Biol. Chem., 47, 251-258.
[Iwai 1981] Iwai, K.; Kohashi, M.; Oe, H. Purification and properties of dihydrofolate reductase from Crithidia fasciculata (1981), Agric. Biol. Chem., 45, 113-120.
[Erickson 1973] Erickson, J.S.; Mathews, C.K. Dihydrofolate reductases of Escherichia coli and bacteriophage Tr. A spectrofluorometric study (1973), Biochemistry, 12, 372-380.
[Joyner 1984] Joyner, S.S.; Fling, M.E.; Stone, D.; Baccanari, D.P. Characterization of an R-plasmid dihydrofolate reductase with a monomeric structure (1984), J. Biol. Chem., 259, 5851-5856.
[Baccanari 1984] Baccanari, D.P.; Tansik, R.L.; Paterson, S.J.; Stone, D. Characterization and amino acid sequence of Neisseria gonorrhoeae dihydrofolate reductase (1984), J. Biol. Chem., 259, 12291-12298.
[Meek 1985] Meek, T.D.; Garvey, E.P.; Santi, D.V. Purification and characterization of the bifunctional thymidylate synthetase-dihydrofolate reductase from methotrexate-resistant Leishmania tropica (1985), Biochemistry, 24, 678-686.
[Smith 1979b] Smith, S.L.; Patrick, P.; Stone, D.; Phillips, A.W.; Burchall, J.J. Porcine liver dihydrofolate reductase. Purification, properties, and amino acid sequence (1979), J. Biol. Chem., 254, 11475-11484.
[Haber 1981] Haber, D.A.; Beverley, S.M.; Kiely, M.L.; Schimke, R.T. Properties of an altered dihydrofolate reductase encoded by amplified genes in cultured mouse fibroblasts (1981), J. Biol. Chem., 256, 9501-9510.
[Delcamp 1983] Delcamp, T.J.; Susten, S.S.; Blankenship, D.T.; Freisheim, J.H. Purification and characterization of dihydrofolate reductase from methotrexate-resistant human lymphoblastoid cells (1983), Biochemistry, 22, 633-639.
[Kaufman 1966] Kaufman, B.T.; Gardiner, R.C. Studies on dihydrofolic reductase. I. Purification and properties of dihydrofolic reductase from chicken liver (1966), J. Biol. Chem., 241, 1319-1328.
[Ma 2000] Ma, L.; Kovacs, J.A. Expression and characterization of recombinant human-derived Pneumocystis carinii dihydrofolate reductase (2000), Antimicrob. Agents Chemother., 44, 3092-3096.
[Fan 1997] Fan, Y.X.; Wang, B.; Jing, G.Z. Soluble expression in Escherichia coli, one-step purification, and characterization of Chinese hamster dihydrofolate reductase (1997), Protein Expr. Purif., 9, 246-252.
[Delves 1993] Delves, C.J.; Ballantine, S.P.; Tansik, R.L.; Baccanari, D.P.; Stammers, D.K. Refolding of recombinant Pneumocystis carinii dihydrofolate reductase and characterization of the enzyme (1993), Protein Expr. Purif., 4, 16-23.
[Gamarro 1995] Gamarro, F.; Yu, P.L.; Zhao, J.; Edman, U.; Greene, P.J.; Santi, D. Trypanosoma brucei dihydrofolate reductase-thymidylate synthase: gene isolation and expression and characterization of the enzyme (1995), Mol. Biochem. Parasitol., 72, 11-22.
[Shaw 1999] Shaw, D.; Odom, J.D.; Dunlap, R.B. High expression and steady-state kinetic characterization of methionine site-directed mutants of Escherichia coli methionyl- and selenomethionyl-dihydrofolate reductase (1999), Biochim. Biophys. Acta, 1429, 401-410.
[Cinquina 2000] Cinquina, C.C.; Grogan, E.; Sun, R.; Lin, S.F.; Beardsley, G.P.; Miller, G. Dihydrofolate reductase from Kaposi's sarcoma-associated herpesvirus (2000), Virology, 268, 201-217.
[Cella 1993] Cella, R.; Parisi, B. Dihydrofolate reductase and thymidylate synthase in plants: An open problem (1993), Physiol. Plant., 88, 509-521.
[Blecher 1993] Blecher, O.; Goldman, S.; Mevarech, M. High expression in Escherichia coli of the gene coding for dihydrofolate reductase of the extremely halophilic archaebacterium Haloferax volcanii. Reconstitution of the active enzyme and mutation studies (1993), Eur. J. Biochem., 216, 199-203.
[Arrebola 1994] Arrebola, R.; Olmo, A.; Reche, P.; Garvey, E.P.; Santi, D.V.; Ruiz-Perez, L.M.; Gonzalez-Pacanowska, D. Isolation and characterization of a mutant dihydrofolate reductase-thymidylate synthase from methotrexate-resistant Leishmania cells (1994), J. Biol. Chem., 269, 10590-10596.
[Wilquet 1998] Wilquet, V.; Gaspar, J.A.; van de Lande, M.; van de Casteele, M.; Legrain, C.; Meiering, E.M.; Glansdorff, N. Purification and characterization of recombinant Thermotoga maritima dihydrofolate reductase (1998), Eur. J. Biochem., 255, 628-637.
[Zolli-Juran 2003] Zolli-Juran, M.; Cechetto, J.D.; Hartlen, R.; Daigle, D.M.; Brown, E.D. High throughput screening identifies novel inhibitors of Escherichia coli dihydrofolate reductase that are competitive with dihydrofolate (2003), Bioorg. Med. Chem. Lett., 13, 2493-2496.
[Giladi 2003] Giladi, M.; Altman-Price, N.; Levin, I.; Levy, L.; Mevarech, M. FolM, a new chromosomally encoded dihydrofolate reductase in Escherichia coli (2003), J. Bacteriol., 185, 7015-7018.
[Sekiguchi 2005] Sekiguchi, J.; Tharavichitkul, P.; Miyoshi-Akiyama, T.; Chupia, V.; Fujino, T.; Araake, M.; Irie, A.; Morita, K.; Kuratsuji, T.; Kirikae, T. Cloning and characterization of a novel trimethoprim-resistant dihydrofolate reductase from a nosocomial isolate of Staphylococcus aureus CM.S2 (IMCJ1454) (2005), Antimicrob. Agents Chemother., 49, 3948-3951.
[Swanwick 2006] Swanwick, R.S.; Maglia, G.; Tey, L.H.; Allemann, R.K. Coupling of protein motions and hydrogen transfer during catalysis by Escherichia coli dihydrofolate reductase (2006), Biochem. J., 394, 259-265.
[Antikainen 2005] Antikainen, N.M.; Smiley, R.D.; Benkovic, S.J.; Hammes, G.G. Conformation coupled enzyme catalysis: single-molecule and transient kinetics investigation of dihydrofolate reductase (2005), Biochemistry, 44, 16835-16843.
[Navarro-Peran 2005] Navarro-Peran, E.; Cabezas-Herrera, J.; Hiner, A.N.; Sadunishvili, T.; Garcia-Canovas, F.; Rodriguez-Lopez, J.N. Kinetics of the inhibition of bovine liver dihydrofolate reductase by tea catechins: origin of slow-binding inhibition and pH studies (2005), Biochemistry, 44, 7512-7525.
[Affleck 2006] Affleck, J.G.; Al-Batayneh, K.M.; Neumann, K.; Cole, S.P.; Walker, V.K. Drosophila dihydrofolate reductase mutations confer antifolate resistance to mammalian cells (2006), Eur. J. Pharmacol., 529, 71-78.
[Redecke 2007] Redecke, L.; Brehm, M.A.; Bredehorst, R. Cloning and characterization of dihydrofolate reductase from a facultative alkaliphilic and halotolerant bacillus strain (2007), Extremophiles, 11, 75-83.
[Ohmae 2005] Ohmae, E.; Fukumizu, Y.; Iwakura, M.; Gekko, K. Effects of mutation at methionine-42 of Escherichia coli dihydrofolate reductase on stability and function: implication of hydrophobic interactions (2005), J. Biochem., 137, 643-652.
[Iwakura 2006] Iwakura, M.; Maki, K.; Takahashi, H.; Takenawa, T.; Yokota, A.; Katayanagi, K.; Kamiyama, T.; Gekko, K. Evolutional design of a hyperactive cysteine- and methionine-free mutant of Escherichia coli dihydrofolate reductase (2006), J. Biol. Chem., 281, 13234-13246.
[Cody 2005b] Cody, V.; Chisum, K.; Pope, C.; Queener, S.F. Purification and characterization of human-derived Pneumocystis jirovecii dihydrofolate reductase expressed in Sf21 insect cells and in Escherichia coli (2005), Protein Expr. Purif., 40, 417-423.
[Ohmae 2008] Ohmae, E.; Tatsuta, M.; Abe, F.; Kato, C.; Tanaka, N.; Kunugi, S.; Gekko, K. Effects of pressure on enzyme function of Escherichia coli dihydrofolate reductase (2008), Biochim. Biophys. Acta, 1784, 1115-1121.
[Boeck 2007] Boeck, R.A.; Soulages, J.L.; Barrow, W.W. Substrate and inhibitor specificity of Mycobacterium avium dihydrofolate reductase (2007), FEBS J., 274, 3286-3298.
[Takahashi 2007] Takahashi, H.; Arai, M.; Takenawa, T.; Sota, H.; Xie, Q.H.; Iwakura, M. Stabilization of hyperactive dihydrofolate reductase by cyanocysteine-mediated backbone cyclization (2007), J. Biol. Chem., 282, 9420-9429.
[Fossati 2008] Fossati, E.; Volpato, J.P.; Poulin, L.; Guerrero, V.; Dugas, D.A.; Pelletier, J.N. 2-tier bacterial and in vitro selection of active and methotrexate-resistant variants of human dihydrofolate reductase (2008), J. Biomol. Screen., 13, 504-514.
[Navarro-Martinez 2007] Navarro-Martinez, M.D.; Cabezas-Herrera, J.; Garcia-Canovas, F.; Rodriguez-Lopez, J.N. Inhibition of Stenotrophomonas maltophilia dihydrofolate reductase by methotrexate: a single slow-binding process (2007), J. Enzyme Inhib. Med. Chem., 22, 377-382.
[Volpato 2007] Volpato, J.P.; Fossati, E.; Pelletier, J.N. Increasing methotrexate resistance by combination of active-site mutations in human dihydrofolate reductase (2007), J. Mol. Biol., 373, 599-611.
[Schormann 2008] Schormann, N.; Senkovich, O.; Walker, K.; Wright, D.L.; Anderson, A.C.; Rosowsky, A.; Ananthan, S.; Shinkre, B.; Velu, S.; Chattopadhyay, D. Structure-based approach to pharmacophore identification, in silico screening, and three-dimensional quantitative structure-activity relationship studies for inhibitors of Trypanosoma cruzi dihydrofolate reductase function (2008), Proteins, 73, 889-901.
[Aboge 2008] Aboge, G.O.; Jia, H.; Terkawi, M.A.; Goo, Y.K.; Nishikawa, Y.; Sunaga, F.; Namikawa, K.; Tsuji, N.; Igarashi, I.; Suzuki, H.; Fujisaki, K.; Xuan, X. Cloning, expression and characterization of Babesia gibsoni dihydrofolate reductase-thymidylate synthase: inhibitory effect of antifolates on its catalytic activity and the parasite proliferation (2008), Antimicrob. Agents Chemother., 52, 4072-4080.
[Gangjee 2008c] Gangjee, A.; Qiu, Y.; Li, W.; Kisliuk, R.L. Potent dual thymidylate synthase and dihydrofolate reductase inhibitors: classical and nonclassical 2-amino-4-oxo-5-arylthio-substituted-6-methylthieno[2,3-d]pyrimidine antifolates (2008), J. Med. Chem., 51, 5789-5797.
[Groff 2009] Groff, D.; Thielges, M.C.; Cellitti, S.; Schultz, P.G.; Romesberg, F.E. Efforts toward the direct experimental characterization of enzyme microenvironments: tyrosine100 in dihydrofolate reductase (2009), Angew. Chem. Int. Ed. Engl., 48, 3478-3481.
[Bourne 2009] Bourne, C.R.; Bunce, R.A.; Bourne, P.C.; Berlin, K.D.; Barrow, E.W.; Barrow, W.W. Crystal structure of Bacillus anthracis dihydrofolate reductase with the dihydrophthalazine-based trimethoprim derivative RAB1 provides a structural explanation of potency and selectivity (2009), Antimicrob. Agents Chemother., 53, 3065-3073.
[Cody 2009b] Cody, V.; Pace, J.; Makin, J.; Piraino, J.; Queener, S.F.; Rosowsky, A. Correlations of inhibitor kinetics for Pneumocystis jirovecii and human dihydrofolate reductase with structural data for human active site mutant enzyme complexes (dagger) (double dagger) (2009), Biochemistry, 48, 1702-1711.
[Gangjee 2009a] Gangjee, A.; Li, W.; Lin, L.; Zeng, Y.; Ihnat, M.; Warnke, L.A.; Green, D.W.; Cody, V.; Pace, J.; Queener, S.F. Design, synthesis, and X-ray crystal structures of 2,4-diaminofuro[2,3-d]pyrimidines as multireceptor tyrosine kinase and dihydrofolate reductase inhibitors (2009), Bioorg. Med. Chem., 17, 7324-7336.
[Chazarra 2010] Chazarra, S.; Aznar-Cervantes, S.; Sanchez-del-Campo, L.; Cabezas-Herrera, J.; Xiaofeng, W.; Cenis, J.L.; Rodriguez-Lopez, J.N. Purification and kinetic properties of human recombinant dihydrofolate reductase produced in Bombyx mori chrysalides (2010), Appl. Biochem. Biotechnol., 162, 1834-1846.
[Lee 2010] Lee, J.; Yennawar, N.H.; Gam, J.; Benkovic, S.J. Kinetic and structural characterization of dihydrofolate reductase from Streptococcus pneumoniae (2010), Biochemistry, 49, 195-206.
[Bag 2010] Bag, S.; Tawari, N.R.; Degani, M.S.; Queener, S.F. Design, synthesis, biological evaluation and computational investigation of novel inhibitors of dihydrofolate reductase of opportunistic pathogens (2010), Bioorg. Med. Chem., 18, 3187-3197.
[Gangjee 2010] Gangjee, A.; Jain, H.D.; Phan, J.; Guo, X.; Queener, S.F.; Kisliuk, R.L. 2,4-Diamino-5-methyl-6-substituted arylthio-furo[2,3-d]pyrimidines as novel classical and nonclassical antifolates as potential dual thymidylate synthase and dihydrofolate reductase inhibitors (2010), Bioorg. Med. Chem., 18, 953-961.
[Murakami 2010] Murakami, C.; Ohmae, E.; Tate, S.; Gekko, K.; Nakasone, K.; Kato, C. Cloning and characterization of dihydrofolate reductases from deep-sea bacteria (2010), J. Biochem., 147, 591-599.
[Yokota 2010] Yokota, A.; Takahashi, H.; Takenawa, T.; Arai, M. Probing the roles of conserved arginine-44 of Escherichia coli dihydrofolate reductase in its function and stability by systematic sequence perturbation analysis (2010), Biochem. Biophys. Res. Commun., 391, 1703-1707.
[Czekster 2011] Czekster, C.M.; Vandemeulebroucke, A.; Blanchard, J.S. Kinetic and chemical mechanism of the dihydrofolate reductase from Mycobacterium tuberculosis (2011), Biochemistry, 50, 367-375.
[Horiuchi 2010] Horiuchi, Y.; Ohmae, E.; Tate, S.; Gekko, K. Coupling effects of distal loops on structural stability and enzymatic activity of Escherichia coli dihydrofolate reductase revealed by deletion mutants (2010), Biochim. Biophys. Acta, 1804, 846-855.
[Cody 2013] Cody, V.; Pace, J.; Queener, S.; Adair, O.; Gangjee, A. Kinetic and structural analysis for potent antifolate inhibition of Pneumocystis jirovecii, Pneumocystis carinii, and human dihydrofolate reductases and their active-site variants (2013), Antimicrob. Agents Chemother., 57, 2669-2677 .
[Sharma 2013] Sharma, H.; Landau, M.; Vargo, M.; Spasov, K.; Anderson, K. First three-dimensional structure of Toxoplasma gondii thymidylate synthase-dihydrofolate reductase Insights for catalysis, interdomain interactions, and substrate channeling (2013), Biochemistry, 52, 7305-7317 .
[Osorio 2013] Osorio, E.; Aguilera, C.; Naranjo, N.; Mari­n, M.; Muskus, C. Biochemical characterization of the bifunctional enzyme dihydrofolate reductase-thymidylate synthase from Leishmania (Viannia) and its evaluation as a drug target (2013), Biomedica, 33, 393-401 .
[Srinivasan 2015a] Srinivasan, B.; Tonddast-Navaei, S.; Skolnick, J. Ligand binding studies, preliminary structure-activity relationship and detailed mechanistic characterization of 1-phenyl-6,6-dimethyl-1,3,5-triazine-2,4-diamine derivatives as inhibitors of Escherichia coli dihydrofolate reductase (2015), Eur. J. Med. Chem., 103, 600-614 .
[Srinivasan 2015b] Srinivasan, B.; Skolnick, J. Insights into the slow-onset tight-binding inhibition of Escherichia coli dihydrofolate reductase detailed mechanistic characterization of pyrrolo [3,2-f] quinazoline-1,3-diamine and its derivatives as novel tight-binding inhibitors (2015), FEBS J., 282, 1922-1938 .
[Gibson 2016] Gibson, M.W.; Dewar, S.; Ong, H.B.; Sienkiewicz, N.; Fairlamb, A.H. Trypanosoma brucei DHFR-TS revisited characterisation of a bifunctional and highly unstable recombinant dihydrofolate reductase-thymidylate synthase (2016), PLoS Negl. Trop. Dis., 10, e0004714 .
[Liu 2014] Liu, C.T.; Francis, K.; Layfield, J.P.; Huang, X.; Hammes-Schiffer, S.; Kohen, A.; Benkovic, S.J. Escherichia coli dihydrofolate reductase catalyzed proton and hydride transfers temporal order and the roles of Asp27 and Tyr100 (2014), Proc. Natl. Acad. Sci. USA, 111, 18231-18236 .
[Perez-Abraham 2016] Perez-Abraham, R.; Sanchez, K.; Alfonso, M.; Gubler, U.; Siekierka, J.; Goodey, N. Expression, purification and enzymatic characterization of Brugia malayi dihydrofolate reductase (2016), Protein Expr. Purif., 128, 81-85 .
[Guo 2013] Guo, J.; Loveridge, E.J.; Luk, L.Y.; Allemann, R.K. Effect of dimerization on dihydrofolate reductase catalysis (2013), Biochemistry, 52, 3881-3887 .
[Miyashita 2017] Miyashita, Y.; Ohmae, E.; Ikura, T.; Nakasone, K.; Katayanagi, K. Halophilic mechanism of the enzymatic function of a moderately halophilic dihydrofolate reductase from Haloarcula japonica strain TR-1 (2017), Extremophiles, 21, 591-602 .
[Ittarat 2018] Ittarat, W.; Pornthanakasem, W.; Mungthin, M.; Suwandittakul, N.; Leelayoova, S.; Tarnchompoo, B.; Yuthavong, Y.; Kongkasuriyachai, D.; Leartsakulpanich, U. Characterization of Plasmodium knowlesi dihydrofolate reductase-thymidylate synthase and sensitivity to antifolates (2018), Parasitol. Int., 67, 787-792 .
[Tassone 2021] Tassone, G.; Landi, G.; Linciano, P.; Francesconi, V.; Tonelli, M.; Tagliazucchi, L.; Costi, M.P.; Mangani, S.; Pozzi, C. Evidence of pyrimethamine and cycloguanil analogues as dual inhibitors of Trypanosoma brucei pteridine reductase and dihydrofolate reductase (2021), Pharmaceuticals, 14, 636 .
[Tobias 2018] Tobias, A.M.; Toska, D.; Lange, K.; Eck, T.; Bhat, R.; Janson, C.A.; Rotella, D.P.; Gubler, U.; Goodey, N.M. Expression, purification, and inhibition profile of dihydrofolate reductase from the filarial nematode Wuchereria bancrofti (2018), PLoS ONE, 13, e0197173 .
[Rodrigues 2019] Rodrigues, J.V.; Ogbunugafor, C.B.; Hartl, D.L.; Shakhnovich, E.I. Chimeric dihydrofolate reductases display properties of modularity and biophysical diversity (2019), Protein Sci., 28, 1359-1367 .